1-phosphatidyl-1D-myo-inositol(1-)
Type: small molecule
Organism: Homo sapiens
Identifier: CHEBI:57880

Curated causal relations that act on it:
MTMR2 (Phosphatidylinositol-3,5-bisphosphate 3-phosphatase MTMR2) up-regulates the quantity of 1-phosphatidyl-1D-myo-inositol(1-) (small molecule) by chemical modification.
  Evidence (PMID 18429927; Homo sapiens): PtdIns(3,5)P2 can be dephosphorylated by the 3-phosphatase myotubularins (MTMs), leading to the production of PtdIns5P. Myotubularins also dephosphorylate PtdIns3P into PtdIns

MTMR3 (Phosphatidylinositol-3,5-bisphosphate 3-phosphatase MTMR3) up-regulates the quantity of 1-phosphatidyl-1D-myo-inositol(1-) (small molecule) by chemical modification.
  Evidence (PMID 18429927; Homo sapiens): PtdIns(3,5)P2 can be dephosphorylated by the 3-phosphatase myotubularins (MTMs), leading to the production of PtdIns5P. Myotubularins also dephosphorylate PtdIns3P into PtdIns

1-phosphatidyl-1D-myo-inositol 3-phosphate(3-) (small molecule) up-regulates the quantity of 1-phosphatidyl-1D-myo-inositol(1-) (small molecule) as its precursor.
  Evidence (PMID 18429927; Homo sapiens): PtdIns(3,5)P2 can be dephosphorylated by the 3-phosphatase myotubularins (MTMs), leading to the production of PtdIns5P. Myotubularins also dephosphorylate PtdIns3P into PtdIns

PI4K2B (Phosphatidylinositol 4-kinase type 2-beta) down-regulates the quantity of 1-phosphatidyl-1D-myo-inositol(1-) (small molecule) by chemical modification.
  Evidence (PMID 10101268; Homo sapiens): The enzymes PtdIns 4-kinase (PI4K, for nomenclature see [3]) and PtdIns(4)P 5-kinase (PI4P5K) catalyse the phosphorylation of PtdIns at the D4 and consecutively at the D5 position.

PI4KA (Phosphatidylinositol 4-kinase alpha) down-regulates the quantity of 1-phosphatidyl-1D-myo-inositol(1-) (small molecule) by chemical modification.
  Evidence (PMID 10101268; Homo sapiens): The enzymes PtdIns 4-kinase (PI4K, for nomenclature see [3]) and PtdIns(4)P 5-kinase (PI4P5K) catalyse the phosphorylation of PtdIns at the D4 and consecutively at the D5 position.